Organism: Homo sapiens

Regulation collected from pathway and interaction resources:
1. MYC (Myc proto-oncogene protein) regulates transcription of [this gene product] [DoRothEA-reviews, DoRothEA confidence A; PMID 12145275]
2. Binding partners, no direction known: CELSR3 [HPRD, SPIKE; PMID 12421765, 17145710]

Intercellular roles and location: intracellular

Target: CLUH
Identifier: O75153
Protein name: Clustered mitochondria protein homolog